EC 1.14.13.82: vanillate monooxygenase

Other names: 4-hydroxy-3-methoxybenzoate demethylase; vanillate demethylase
Class: Oxidoreductases (EC 1.-.-.-) > Acting on paired donors, with incorporation or reduction of molecular oxygen. The oxygen incorporated need not be derived from O2 (EC 1.14.-.-) > With NADH or NADPH as one donor, and incorporation of one atom of oxygen (EC 1.14.13.-)
Reaction catalysed:
- vanillate + NADH + O2 + H(+) = 3,4-dihydroxybenzoate + formaldehyde + NAD(+) + H2O
Rhea reactions: vanillate + NADH + O2 + H(+) = 3,4-dihydroxybenzoate + formaldehyde + NAD(+) + H2O (RHEA:13021)
Comments:
- Forms part of the vanillin degradation pathway in Arthrobacter sp.
- Formerly EC 1.2.3.12.
Cofactors recorded on its proteins: [2Fe-2S] cluster (3), Fe cation (3)
Pathways recorded on its proteins:
- Xenobiotic degradation; vanillyl-alcohol degradation (3)

Swiss-Prot proteins (3 in 3 organisms):
- Pseudomonas sp. (strain ATCC 19151): vanA (P12609)
- Pseudomonas sp. (strain HR199 / DSM 7063): vanA (O05616)
- Rhodococcus jostii (strain RHA1): vanA (C0HMM3)
